Pathway figure: Schematic diagrams of midsagittal sections through (A) the rainbow trout and (B) rat brains to summarize the contributions and interactions of the serotonergic and corticotropin-releasing factor (CRF) systems in the regulation of food intake
Paper: Appetite-suppressing effects and interactions of centrally administered corticotropin-releasing factor, urotensin I and serotonin in rainbow trout (Oncorhynchus mykiss). Van A. Ortega, et al. Front Neurosci. 2013;7:196. PMC3810612, F6
Automatic matches of the figure's words to Homo sapiens gene names (unchecked): CORT, UCN, AGRP, ARC

Caption: Schematic diagrams of midsagittal sections through (A) the rainbow trout and (B) rat brains to summarize the contributions and interactions of the serotonergic and corticotropin-releasing factor (CRF) systems in the regulation of food intake. Serotonergic (5-HT) neurons from the dorsal raphe nucleus (DRN) can directly stimulate the release of CRF from the nucleus preoptic (NPO) and paraventricular nucleus (PVN) in fish and mammals, respectively. In mammals, 5-HT neurons also activate arcuate nucleus (ARC) neurons to facilitate the release of the melanocortin 4 receptor (MC4R) agonist α-melanocyte-stimulating hormone (αMSH) and inhibit the release of the MC4R antagonist agouti-related peptide (AgRP). CRF neurons in the PVN act as a downstream mediator of MC4R signaling and contribute to the regulation of food intake. In fish, while the anorexigenic actions of αMSH also appear to be mediated by the CRF-signaling pathway, the interactions between 5-HT and the melanocortin system have yet to be investigated. Also unknown are the roles of urotensin I (UI) and urocortin (UCN) secreting neurons as mediators of either the direct or indirect anorexigenic actions of 5-HT. Although CRF and UI/UCN have anorexigenic actions and both the CRF type 1 (CRF-R1) and type 2 (CRF-R2) receptors have been implicated in the regulation of food intake, the higher affinity of UI/UCN than CRF for CRF-R2 likely explains why UI/UCN more potently inhibits food intake than CRF (see text for further details). Abbreviations: cereb, cerebellum; cort, cerebral cortex; hyp, hypothalamus; NLT, nucleus lateralis tuberis; ob, olfactory bulb; rhomb, rhombencephalon; tect, optic tectum; tel, telencephalon.
